KLHL41: pathway-derived functional interactions
Reactome functional interaction network. Organism: Homo sapiens.

- KLHL41 is acted on by [catalysis] COPS2, COPS3, COPS4, COPS5, COPS6, COPS7A, COPS7B, COPS8, GPS1.
- KLHL41 is functionally linked, without direction, to [same complex, shared input] CAND1, CCDC22, COMMD1, NEDD8, UBE2M.
- KLHL41 is functionally linked, without direction, to [same complex] CUL3, RBX1.